A KEGG ortholog group

## Reactions catalysed
L-2-Aminoadipate + L-Valine + L-Cysteine + 3 ATP + H2O <=> delta-(L-2-Aminoadipyl)-L-cysteinyl-D-valine + 3 AMP + 3 Diphosphate (R04870)

## Pathways
Penicillin and cephalosporin biosynthesis (map00311)
Metabolic pathways (map01100)
Biosynthesis of secondary metabolites (map01110)

## Modules
Penicillin biosynthesis, aminoadipate + cycteine + valine => penicillin (M00672)
Cephamycin C biosynthesis, aminoadipate + cycteine + valine => cephamycin C (M00673)

## Functional classification
KEGG Orthology (KO) > Brite Hierarchies > Protein families: metabolism > Polyketide biosynthesis proteins
Enzymes > 6. Ligases > 6.3  Forming carbon-nitrogen bonds > 6.3.2  Acid-D-amino-acid ligases (peptide synthases) > 6.3.2.26  this ortholog
Polyketide biosynthesis proteins > Nonribosomal peptide synthetase (NRPS) > Linear NRPS > ACV synthetase

The ortholog described above: N-(5-amino-5-carboxypentanoyl)-L-cysteinyl-D-valine synthase
KEGG ortholog K12743
Symbol: PCBAB
EC: 6.3.2.26

## Cross-references
GO: 0050564

## References
MacCabe AP et al. Delta-(L-alpha-aminoadipyl)-L-cysteinyl-D-valine synthetase from Aspergillus nidulans. Molecular characterization of the acvA gene encoding the first enzyme of the penicillin biosynthetic pathway. J Biol Chem 266:12646-54 (1991) PMID:2061333
